A biochemical reaction

## Equation
L-Formylkynurenine + H2O <=> Formate + L-Kynurenine

## Compounds
- H2O (C00001, H2O)
- Formate (C00058, CH2O2)
- L-Kynurenine (C00328, C10H12N2O3)
- L-Formylkynurenine (C02700, C11H12N2O4)

## Substrate-product pairs
- L-Kynurenine / L-Formylkynurenine (RC00263)
- Formate / L-Formylkynurenine (RC00323)

## Pathways
- Tryptophan metabolism (map00380)
- Glyoxylate and dicarboxylate metabolism (map00630)
- Metabolic pathways (map01100)
- Biosynthesis of cofactors (map01240)

## Modules
- Tryptophan metabolism, tryptophan => kynurenine => 2-aminomuconate (M00038)
- NAD biosynthesis, tryptophan => quinolinate => NAD (M00912)

This reaction is N-formyl-L-kynurenine amidohydrolase.
KEGG reaction R01959

## Enzymes
- arylformamidase (EC 3.5.1.9)

## Orthologs
- arylformamidase (AFMID, K01432): human AFMID
- arylformamidase (kynB, K07130)
- kynurenine formamidase (BNA7, K14263): budding yeast BNA7

## Cross-references
- RHEA: 13012
